scutellarein + S-adenosyl-L-methionine = scutellarein 7-methyl ether + S-adenosyl-L-homocysteine
Rhea reaction RHEA:73079

Left side:
- scutellarein [scutellarein(1−)]: CHEBI:78328; formula C15H9O6, charge -1; SMILES O=c1cc(-c2ccc(O)cc2)oc2cc([O-])c(O)c(O)c12
- S-adenosyl-L-methionine [S-adenosyl-L-methionine zwitterion]: CHEBI:59789; formula C15H23N6O5S, charge 1; SMILES C[S+](CC[C@H]([NH3+])C(=O)[O-])C[C@H]1O[C@@H](n2cnc3c(N)ncnc32)[C@H](O)[C@@H]1O
Right side:
- scutellarein 7-methyl ether: CHEBI:192701; formula C16H12O6, charge 0; SMILES COc1cc2oc(-c3ccc(O)cc3)cc(=O)c2c(O)c1O
- S-adenosyl-L-homocysteine [S-adenosyl-L-homocysteine zwitterion]: CHEBI:57856; formula C14H20N6O5S, charge 0; SMILES Nc1ncnc2c1ncn2[C@@H]1O[C@H](CSCC[C@H]([NH3+])C(=O)[O-])[C@@H](O)[C@H]1O
Reaction SMILES (left to right): O=C1C=C(C2=CC=C(O)C=C2)OC2=C1C(O)=C(O)C([O-])=C2.C[S+](CC[C@H]([NH3+])C(=O)[O-])C[C@H]1O[C@@H](N2C=NC3=C2N=CN=C3N)[C@H](O)[C@@H]1O>>COC1=CC2=C(C(=O)C=C(C3=CC=C(O)C=C3)O2)C(O)=C1O.NC1=NC=NC2=C1N=CN2[C@@H]1O[C@H](CSCC[C@H]([NH3+])C(=O)[O-])[C@@H](O)[C@H]1O
Status: approved, chemically balanced.

Enzymes curated in Swiss-Prot (4 proteins, 2 organisms):
- Mentha piperita (Peppermint) (Mentha aquatica x Mentha spicata): OMT1B, Flavonoid 7-O-methyltransferase 1B (Q6VMW1; physiological direction left-to-right; experimental; PMID:14697269); OMT1A, Flavonoid 7-O-methyltransferase 1A (Q6VMW2; physiological direction left-to-right; experimental; PMID:14697269)
- Ocimum basilicum (Sweet basil): FOMT1, Flavonoid 7-O-methyltransferase 1 (K0I977; physiological direction left-to-right; experimental; PMID:22923679); FOMT2, Flavonoid 7-O-methyltransferase 2 (K0II72; physiological direction left-to-right; experimental; PMID:22923679)

Literature: PMID:22923679, PMID:14697269
